MNXR198014: reaction in the MetaNetX namespace

Reaction: (S)-reticuline (MNXM1059) + (S)-S-adenosyl-L-methionine (MNXM1363766) = S-adenosyl-L-homocysteine (MNXM1102167) + H(+) (MNXM1) + laudanine(1+) (MNXM728988)
Mass and charge balanced.
Compounds:
- (S)-reticuline (MNXM1059; chebi:57873), C19H24NO4, charge 1, SMILES COC1=CC2=C(C=C1O)[C@H](CC1=CC(O)=C(OC)C=C1)[NH+](C)CC2
- (S)-S-adenosyl-L-methionine (MNXM1363766; chebi:142094), C15H23N6O5S, charge 1, SMILES C[S@@+](CC[C@H]([NH3+])C(=O)[O-])C[C@H]1O[C@@H](N2C=NC3=C2N=CN=C3N)[C@H](O)[C@@H]1O
- S-adenosyl-L-homocysteine (MNXM1102167; chebi:57856), C14H20N6O5S, charge 0, SMILES NC1=NC=NC2=C1N=CN2[C@@H]1O[C@H](CSCC[C@H]([NH3+])C(=O)[O-])[C@@H](O)[C@H]1O
- H(+) (MNXM1; mnx:PROTON), H, charge 1, SMILES [H+]
- laudanine(1+) (MNXM728988; chebi:76102), C20H26NO4, charge 1, SMILES COC1=CC2=C(C=C1OC)C(CC1=CC(O)=C(OC)C=C1)[NH+](C)CC2
EC numbers: 2.1.1

The same reaction in each source database:
- SABIO-RK 12709: S-Adenosyl-L-methionine + (S)-Reticuline = S-Adenosyl-L-homocysteine + Laudanine
- SABIO-RK 12710: S-Adenosyl-L-methionine + (R)-Reticuline = S-Adenosyl-L-homocysteine + Laudanine
